hrk1
Schizosaccharomyces pombe, Gene Ontology annotations (PomBase)

Regulator gene: SPAC23C4.03, haspin-like kinase Hrk1

Targets (3):
- hht1 (SPAC1834.04), histone H3 h3.1: target of histone H3T3 kinase activity, direct assay, during or as part of mitotic sister chromatid biorientation, PMID 20929775
- hht3 (SPBC1105.11c), histone H3 h3.3: target of histone H3T3 kinase activity, direct assay, during or as part of mitotic sister chromatid biorientation, PMID 20929775
- hht2 (SPBC8D2.04), histone H3 h3.2: target of histone H3T3 kinase activity, direct assay, during or as part of mitotic sister chromatid biorientation, PMID 20929775
